Pathway figure: Diverse antioxidant mechanisms of Artemisia bioactive compounds, including phenolics that scavenge free radicals, flavonoids that enhance cellular protection, and terpenoids that modulate oxidative pathways
Paper: Unveiling the multifaceted potential of Artemisia: Cutting-edge insights into nutritional benefits and emerging therapeutic applications. Samy Selim, et al. J Pharm Anal. 2026 May;16(5). PMC13199817, F4

Caption: The diverse antioxidant mechanisms of Artemisia bioactive compounds, including phenolics that scavenge free radicals, flavonoids that enhance cellular protection, and terpenoids that modulate oxidative pathways. Additionally, endogenous enzyme upregulation boosts internal antioxidant defenses, while metal ion chelation mitigates oxidative stress by binding harmful ions. These mechanisms highlight Artemisia's role in combating oxidative damage and supporting cellular health
